Schematic model represents the possible RT role in adjuvant therapy for TNBC
Tumor Microenvironment Dynamics of Triple-Negative Breast Cancer Under Radiation Therapy. Suryakant Niture, et al. Int J Mol Sci. 2025 Mar;26(6). PMC11943269, F4

The schematic model represents the possible RT role in adjuvant therapy for TNBC. During TNBC growth, poor interaction and immune invasion enhance TNBC tumorigenesis and progression. A lack of antigen presentation by dendritic cells (DCs) is unable to activate cytotoxic T cells and NK cells hence TNBC gains EMT and metastatic phenotypic potential. On the other hand, RT induces immune-responsive TME by the indication of HMBG1, DAMPs, ATP, etc., from tumor cells that enhance DC maturation, able to capture tumor surface antigen for CD8+ T cell presentation. RT modulates CD8+ T cell and NK cell differentiation and expansion by releasing several tumor-related cytokines, chemokines, and other factors leading to immunogenic attacks. On the other side, RT induces infiltration of macrophage M2 and MDSC into TME and creates immunosuppressive TEM by inducing anti-inflammatory signaling. To enhance the immunotherapeutic impact, inhibition of M2 activity (anti-CD163) and MDSCs synthesis, use of immunotherapy-based anti-PD1 anti-CTLA4 antibodies, ICIs, PARP inhibitors, and tumor cell targeted transcription faction and signaling pathway inhibitors potentiate RT efficacy. The use of RT in adjuvant therapy (chemotherapy and immunotherapy) curtails EMT and the metastatic potential of TMBC which leads to increased overall survival in TMBC patients. The schematic model was generated using BioRender

Candidate Homo sapiens genes, from OCR of the figure and alias matching: CXCR6, PTGR1, EGFR, DHODH, STAT3, MTOR, TTK
